Text mining of the figure suggests these Homo sapiens genes: C3, C2, C5

Caption: The complement system and the role of HCQ. The complement cascade can be activated via three distinct pathways: the classical pathway, the lectin pathway, and the alternative pathway. The activation of C3 represents the pivotal step in complement activation. In the lectin pathway, the production of acute-phase proteins, such as MBL, bind to microbes, activating MASPs to form C4b2a (a C3 convertase). Conversely, the alternative pathway undergoes continuous low-level self-activation. In the presence of factors B and D, this process leads to the generation of C3b. All three pathways culminate in the formation of C5 convertase (C3bBb3b and C4b2a3b), which cleaves C5. This cleavage releases C5b and the potent anaphylatoxin C5a. C5adesArg is a derivative of C5a. Additionally, C5b initiates the sequential assembly of the lytic membrane attack complex (C5b-9), inducing cell and tissue damage and promoting inflammation. HCQ inhibits both MBL-dependent activation and the alternative pathway. HCQ, hydroxychloroquine; MBL, mannose-binding lectin; MASPs, mannose-binding-lectin-associated serine proteases
Paper: Hydroxychloroquine sulfate for IgA nephropathy: mechanisms and therapeutic potential in improving proteinuria and alleviating disease progression - a literature review. Liao Yilei, et al. BMC Nephrol. 2025;26(NA). PMC12210545, F3
Pathway figure: Complement system and the role of HCQ
